The balanced signaling through TGFB/ALK1 and TGFB/ALK5 in healthy endothelial cells is broken in HHT patients
Hereditary Hemorrhagic Telangiectasia, a Vascular Dysplasia Affecting the TGF-β Signaling Pathway. Africa Fernández-L, et al. Clin Med Res. 2006 Mar;4(1):66-78. PMC1435660, F5

The balanced signaling through TGF-β/ALK1 and TGF-β/ALK5 in healthy endothelial cells is broken in HHT patients. In HHT1 patients (endoglin mutated), the positive cooperation between endoglin and ALK1 is impaired and the ALK1 signaling pathway is partially abolished. The same is true when ALK1 is mutated in HHT2 patients. Thus, in a primary dysregulation of HHT endothelial cells, proliferation and migration would decrease and, consequently, ALK5 signaling and quiescence would prevail, compromising the angiogenesis process. However, ALK5 levels are decreased in these HHT endothelial cells as part of an adaptive response mechanism. Based on results by Fernández-L et al.

Candidate Homo sapiens genes, from OCR of the figure and alias matching: ACVRL1, TGFB2, TGFB3, ENG, TGFB1, TGFBR1
